Ortholog: methionine-gamma-lyase
KEGG ortholog K01761
EC: 4.4.1.11

## Reactions catalysed
* L-Methionine + H2O <=> Methanethiol + Ammonia + 2-Oxobutanoate (R00654)
* L-Selenomethionine + H2O <=> Methaneselenol + Ammonia + 2-Oxobutanoate (R04770)

## Pathways
* Cysteine and methionine metabolism (map00270)
* Selenocompound metabolism (map00450)
* Metabolic pathways (map01100)

## Functional classification
* Enzymes > 4. Lyases > 4.4  Carbon-sulfur lyases > 4.4.1  Carbon-sulfur lyases (only sub-subclass identified to date) > 4.4.1.11  methionine gamma-lyase

## Genes in model organisms
* Arabidopsis thaliana (thale cress): MGL
* Oryza sativa japonica (Japanese rice): 4349123

## Cross-references
* COG: COG0626
* GO: 0018826

## References
* Goyer A et al. Functional characterization of a methionine gamma-lyase in Arabidopsis and its implication in an alternative to the reverse trans-sulfuration pathway. Plant Cell Physiol 48:232-42 (2007) doi:10.1093/pcp/pcl055
